Richards2016 - Genome-scale metabolic reconstruction of Methanococcus maripaludis (iMR539) (BioModels BIOMD0000001099): Sulfur Assimilation
Organism: Methanococcus maripaludis
1 reaction and 1 gene.

1. Dsr-LP
   3 H2O + NAD + H2S => 2 H+ + Sulfite + NADH + 2 H2  (cytosol)
   Genes: MMP0083